An enzyme

This enzyme is L-histidine 2-aminobutanoyltransferase.
EC 2.5.1.162
Also called: cntL (gene name); smtA3 (gene name)

[Orthologs]
  histidine 2-aminobutanoyltransferase (cntL, K23120)
